MNXR162431: reaction in the MetaNetX namespace

Reaction: 3,4-dihydroxybenzoate = 3-dehydroshikimate
Not balanced or not checked.
Compounds:
- 3,4-dihydroxybenzoate (MNXM1137687; chebi:36241), C7H5O4, charge -1, SMILES O=C([O-])C1=CC(O)=C(O)C=C1
- 3-dehydroshikimate (MNXM611; chebi:16630), C7H7O5, charge -1, SMILES O=C([O-])C1=CC(=O)[C@@H](O)[C@H](O)C1

The same reaction in each source database:
- BiGG Q3DHS: 3,4-Dihydroxybenzoate = 3-Dehydroshikimate
